Delta-1-pyrroline-5-carboxylate dehydrogenase 12A1, mitochondrial (ALDH12A1, UniProt Q8VZC3)

Organism: Arabidopsis thaliana
EC: 1.2.1.88

Reactions catalysed
L-Glutamic γ-semialdehyde + NAD + Water => NADH + 2 Hydrogen Ion + L-Glutamic acid

Function
Plays a role in the inhibition of programmed cell death by converting the toxic proline catabolism intermediate (s)-1-pyrroline-5-carboxylate (P5C) to glutamate.